Organism: Ustilago maydis 521
Core enzymes: none

Genes, in cluster order
- rua1 (UMAG_06458; XP_011392726.1; 757 aa, +): transcription factor Rua1
- cyp2 (UMAG_06459; XP_011392727.1; 535 aa, -): cytochrome P450 monooxygenase Cyp2
- fas2 (UMAG_06460; XP_011392728.1; 3704 aa, -): fatty acid synthase Fas2
- atr1 (UMAG_06461; XP_011392729.1; 1382 aa, +): ABC transporter Atr1
- uat1 (UMAG_06462; XP_011392730.1; 513 aa, -): acyltransferase Uat1
- cyp1 (UMAG_11812; XP_011392749.1; 598 aa, -): cytochrome P450 monooxygenase Cyp1
- orf1 (UMAG_06464; XP_011392731.1; 429 aa, -): hypothetical protein Orf1
- orf2 (UMAG_06465; XP_011392732.1; 382 aa, +): hypothetical protein Orf2
- uhd1 (UMAG_06466; XP_011392733.1; 300 aa, +): short-chain dehydrogenase/reductase Uhd1
- ugt1 (UMAG_06467; XP_011392734.1; 578 aa, -): glycosyltransferase Ugt1
- orf3 (UMAG_11813; XP_011392750.1; 115 aa, +): hypothetical protein Orf3
- ahd1 (UMAG_12340; XP_011392763.1; 383 aa, -): fatty acid hydroxylase Ahd1

References: PMID 17850255, doi:10.1111/j.1365-2958.2007.05941.x

The cluster makes ustilagic acid (FunBGCs FBGC00339).